Regulon: PflR regulon
Organism: Streptococcus sanguinis SK36
Source: RegPrecise 3
Regulator type: Transcription factor
Regulation mode: repressor
Size: 6 genes in 3 operons
Method: comparative genomics reconstruction; positions are relative to the first gene's start codon
Biological process: Formate metabolism
Regulator family: DeoR
Regulator locus tag: SSA_0278
Regulog: PflR - Streptococcaceae

Regulated operons:
Operon pflA
  Site: TCGTAATTGTTTTTCTTTCTA at -33 (score 4.9)
  pflA (SSA_0277): Pyruvate formate-lyase activating enzyme (EC 1.97.1.4)
Operon pflB-tal-gldA
  Site: AAGAAATAAATTAAATTTCAT at -39 (score 5.3)
  pflB (SSA_0285): Pyruvate formate-lyase (EC 2.3.1.54)
  tal (SSA_0286): transaldolase family protein
  gldA (SSA_0287): Glycerol dehydrogenase (EC 1.1.1.6)
Operon pflR-SPy2053
  Site: TAGAAAGAAAAACAATTACGA at -85 (score 5.6)
  pflR (SSA_0278): Pyruvate-formate lyase operon transcriptional regulator, DeoR family
  SPy2053 (SSA_0279): Predicted transcriptional regulator, DeoR family
